ACADSB (Homo sapiens): relations recorded in Recon X
The pairs below are inferred automatically from reactions and complexes. Any citations are for those, not for the pair itself.

ACADSB catalyses a step that follows the step catalysed by ACAA2 [PMID 1047780, 2565344, 3035565, 7698750, 7923814, 8276399 and 12 more]; ACADL [PMID 1047780, 2565344, 3035565, 7698750, 8276399, 8973539 and 9 more]; ACADM [PMID 1047780, 2565344, 3035565, 7698750, 8276399, 8973539 and 10 more]; ACADS [PMID 2565344, 3035565, 7698750, 8276399, 12359132, 12359260 and 1 more]; ACAT1 [PMID 676035, 2565344, 3035565, 7698750, 8276399, 12359132 and 2 more]; ACOT2 [PMID 2565344, 3035565, 7698750, 8276399, 11013297, 12359132 and 2 more]; ACOT7 [PMID 2565344, 3035565, 7698750, 8276399, 11013297, 12359132 and 2 more]; ACOX1 [PMID 1047780, 2565344, 3035565, 7698750, 8276399, 8973539 and 9 more]; ACSL1 [PMID 1047780, 8973539, 9784915, 10479480, 11135616]; ACSL3 [PMID 1047780, 8973539, 9784915, 10479480, 11135616]; ACSL4 [PMID 1047780, 8973539, 9784915, 10479480, 11135616]; ACSL5 [PMID 1047780, 8973539, 9784915, 10479480, 11135616]; ACSM1 [PMID 2112956, 2565344, 3297476, 10434065, 11470804]; ACSS1 [PMID 2565344, 3035565, 7698750, 8276399, 11150295, 12359132 and 2 more]; ADH1A [PMID 1047780, 8973539, 11135616]; ADH1B [PMID 1047780, 8973539, 11135616]; ADH1C [PMID 1047780, 8973539, 11135616]; ADH4 [PMID 1047780, 8973539, 11135616]; ADH5 [PMID 1047780, 8973539, 11135616]; ADH6 [PMID 1047780, 8973539, 11135616]; ADH7 [PMID 1047780, 8973539, 11135616]; ALDH6A1 [PMID 1527093, 2565344, 3035565, 7698750, 8276399, 10947204 and 3 more]; AMACR [PMID 9469587, 9819701, 10407780]; BCKDHA [PMID 1429740, 2914958, 9621512, 11013134]; BCKDHB [PMID 1429740, 2914958, 9621512, 11013134].
ACADSB catalyses a step that follows the step catalysed by CPT2 [PMID 2565344]; CRAT [PMID 2565344, 3035565, 3759988, 7698750, 8276399, 11257506 and 3 more]; DBT [PMID 1429740, 2914958, 9621512, 11013134]; DLD [PMID 1429740, 2914958, 9621512, 11013134]; ECHS1 [PMID 1047780, 2565344, 3035565, 7698750, 7923814, 8276399 and 12 more]; ETFA [PMID 1047780, 2565344, 3035565, 3170610, 7601336, 7698750 and 10 more]; ETFB [PMID 1047780, 2565344, 3035565, 3170610, 7601336, 7698750 and 10 more]; GLYAT [PMID 3707752, 11013134]; HADH [PMID 2565344, 3035565, 7698750, 8276399, 12359132, 12359260 and 3 more]; HADHB [PMID 1047780, 2565344, 3035565, 7698750, 7923814, 8276399 and 10 more]; MLYCD [PMID 2565344, 3035565, 7698750, 8276399, 12123667, 12359132 and 3 more]; SCP2 [PMID 2565344, 3035565, 7698750, 8276399, 10706581, 12359132 and 2 more]; SDHA [PMID 1047780, 2565344, 3035565, 6945861, 7698750, 8276399 and 9 more]; SDHB [PMID 1047780, 2565344, 3035565, 6945861, 7698750, 8276399 and 9 more]; SDHC [PMID 1047780, 2565344, 3035565, 6945861, 7698750, 8276399 and 9 more]; SDHD [PMID 1047780, 2565344, 3035565, 6945861, 7698750, 8276399 and 9 more]; TUBA8 [PMID 1047780, 7923814, 8973539, 9469587, 9568246, 9819701 and 3 more].
ACADSB catalyses a step that precedes the step catalysed by ACAA2 [PMID 1047780, 7923814, 8973539, 9469587, 9568246, 9819701 and 5 more]; ACAD10 [PMID 1047780, 2565344, 3035565, 7698750, 8276399, 8973539 and 7 more]; ACAD11 [PMID 1047780, 2565344, 3035565, 7698750, 8276399, 8973539 and 7 more]; ACAD8 [PMID 1047780, 2565344, 3035565, 7698750, 8276399, 8973539 and 8 more]; ACAD9 [PMID 1047780, 2565344, 3035565, 7698750, 8276399, 8973539 and 7 more]; ACADL [PMID 1047780, 8973539, 9469587, 9819701, 10407780, 11135616 and 1 more]; ACADM [PMID 1047780, 1730577, 1912723, 2565344, 3035565, 7318031 and 14 more]; ACADS [PMID 1047780, 2565344, 3035565, 7698750, 8276399, 8973539 and 9 more]; ACADVL [PMID 1047780, 8973539, 9469587, 9510849, 9819701, 10407780 and 6 more]; ACOX1 [PMID 1047780, 8973539, 9469587, 9819701, 10407780, 11135616 and 1 more]; ACSL1 [PMID 1047780, 8973539, 9784915, 10479480, 11135616]; ACSL3 [PMID 1047780, 8973539, 9784915, 10479480, 11135616]; ACSL4 [PMID 1047780, 8973539, 9784915, 10479480, 11135616]; ACSL5 [PMID 1047780, 8973539, 9784915, 10479480, 11135616]; ADH1A [PMID 1047780, 8973539, 11135616]; ADH1B [PMID 1047780, 8973539, 11135616]; ADH1C [PMID 1047780, 8973539, 11135616]; ADH4 [PMID 1047780, 8973539, 11135616]; ADH5 [PMID 1047780, 8973539, 11135616]; ADH6 [PMID 1047780, 8973539, 11135616]; ADH7 [PMID 1047780, 8973539, 11135616]; AMACR [PMID 9469587, 9819701, 10407780]; AUH [PMID 2565344, 3035565, 7558027, 7698750, 8276399, 8824301 and 4 more]; CHDH [PMID 1047780, 8973539, 9469587, 9819701, 10407780, 11135616 and 1 more]; DBI [PMID 8001684, 11013134, 11859412, 16908521, 20511713].
ACADSB catalyses a step that precedes the step catalysed by DMGDH [PMID 1047780, 1123190, 8973539, 9469587, 9819701, 10407780 and 2 more]; ECHDC2 [PMID 2565344, 7558027, 9073515]; ECHS1 [PMID 1047780, 1730577, 1912723, 1988037, 2112956, 2565344 and 21 more]; ENTPD1 [PMID 2565344, 3081514]; ENTPD3 [PMID 2565344, 3081514]; ENTPD8 [PMID 2565344, 3081514]; GCDH [PMID 1047780, 8973539, 9469587, 9819701, 10407780, 11135616]; GPD2 [PMID 1047780, 8549872, 8973539, 9469587, 9819701, 10407780 and 2 more]; HADH [PMID 1047780, 8973539, 9469587, 9819701, 10407780, 11135616 and 2 more]; HADHB [PMID 1047780, 2565344, 3035565, 7558027, 7698750, 7923814 and 16 more]; IVD [PMID 1047780, 8973539, 9214289, 9469587, 9819701, 10407780 and 1 more]; MCCC1 [PMID 7059658, 11013134]; MCCC2 [PMID 7059658, 11013134]; PIPOX [PMID 1047780, 8973539, 9469587, 9819701, 10407780, 10444331 and 1 more]; PRODH [PMID 1047780, 8973539, 9469587, 9819701, 10192398, 10407780 and 1 more]; SARDH [PMID 1047780, 8973539, 9469587, 9819701, 10407780, 10444331 and 1 more]; SDHA [PMID 1047780, 6945861, 8973539, 9469587, 9819701, 10407780 and 1 more]; SDHB [PMID 1047780, 6945861, 8973539, 9469587, 9819701, 10407780 and 1 more]; SDHC [PMID 1047780, 6945861, 8973539, 9469587, 9819701, 10407780 and 1 more]; SDHD [PMID 1047780, 6945861, 8973539, 9469587, 9819701, 10407780 and 1 more]; TUBA8 [PMID 1047780, 7923814, 8973539, 9469587, 9568246, 9819701 and 3 more].
ACADSB controls consumption of 2-methylbutanoyl-CoA(4-) [PMID 11013134]; 4(R),8-dimethyl-trans-2-nonenoyl-CoA [PMID 9469587, 9819701, 10407780]; FAD [PMID 1047780, 2565344, 3035565, 7698750, 8276399, 8973539 and 8 more]; butyryl-CoA(4-) [PMID 2565344]; palmitoleoyl-CoA(4-) [PMID 1047780, 8973539, 11135616]; propionyl-CoA(4-) [PMID 2565344, 3035565, 7698750, 8276399, 12359132, 12359260 and 1 more].
ACADSB controls production of 2-methylcrotonoyl-CoA(4-) [PMID 11013134]; 4(R),8-dimethyl-trans-2-nonenoyl-CoA [PMID 9469587, 9819701, 10407780]; FAD [PMID 1047780, 8973539, 9469587, 9819701, 10407780, 11135616]; acryloyl-CoA(4-) [PMID 2565344, 3035565, 7698750, 8276399, 12359132, 12359260 and 1 more]; crotonoyl-CoA(4-) [PMID 2565344]; palmitoleoyl-CoA(4-) [PMID 1047780, 8973539, 11135616].